Pathway figure: Inflammatory and immune responses to mevalonate pathway dysregulation
Paper: Mevalonate metabolism governs cancer immune surveillance. Georg Gruenbacher, et al. Oncoimmunology. 2017;6(10):e1342917. PMC5665080, F3
Automatic matches of the figure's words to Homo sapiens gene names (unchecked): KLHL27, MVK, KRAS, IL16

Caption: Inflammatory and immune responses to mevalonate pathway dysregulation. The responses induced by restricted flux have been studied using pharmacological inhibitors (statins and nitrogen-containing bisphosphonates, N-BPs), caloric restriction mimetics (CRM) such as hydroxycitrate (see also ) or by genetic inactivation of geranylgeranyltransferase (GGTase), mevalonate kinase (MVK) or SREBP cleavage-activating protein (SCAP). Enhanced or uncontrolled flux can result from gain-of-function p53 mutation, sustained NFkB activation associated with chronic inflammation, ectopic expression of HMG-CoA reductase, or possibly also by futile metabolic constellations. Cell longevity resulting from sustained mevalonate metabolism and protein prenylation may physiologically be important for T cell memory establishment or pathologically manifest as malignant transformation. Among the various tools currently available for mevalonate pathway manipulation, N-BPs are unique, since they increase levels of IPP and simultaneously inhibit protein prenylation. Vγ9Vδ2 T cells, which are activated by increased levels of IPP and other mevalonate pathway intermediates, are intended to perform broad immune surveillance of enhanced mevalonate metabolism.
